iCHOv1_DG44: Secondary transporters
Organism: Cricetulus griseus
1 reaction.
The model file names no subsystems; reactions are grouped by the subsystem or pathway that their identifiers have in BiGG, VMH, KEGG or MetaCyc, so a group may be only a fragment of its pathway.

- Sodium [extracellular space] + Phosphate [extracellular space] => Sodium [cytosol] + Phosphate [cytosol]. Major Facilitator(MFS) TCDB:2.A.1.14.6, no gene assigned.